Reaction catalysed:
- L-tyrosine + 2-oxoglutarate = 3-(4-hydroxyphenyl)pyruvate + L-glutamate
Rhea reactions: L-tyrosine + 2-oxoglutarate = 3-(4-hydroxyphenyl)pyruvate + L-glutamate (RHEA:15093); L-phenylalanine + 2-oxoglutarate = 3-phenylpyruvate + L-glutamate (RHEA:25152)
Cofactors recorded on its proteins: pyridoxal 5'-phosphate (14)
Pathways recorded on its proteins:
- Amino-acid degradation; L-phenylalanine degradation; acetoacetate and fumarate from L-phenylalanine (9)
- Secondary metabolite biosynthesis (3)
- Amino-acid biosynthesis; L-methionine biosynthesis via salvage pathway; L-methionine from S-methyl-5-thio-alpha-D-ribose 1-phosphate (1)

Swiss-Prot proteins (14 in 13 organisms):
- Arabidopsis thaliana (Mouse-ear cress): ISS1 (Q9C969), TAT (Q9LVY1)
- Aspergillus ustus: ucdG (A0A0C1E1D0)
- Bos taurus (Bovine): TAT (Q58CZ9)
- Caenorhabditis elegans: tatn-1 (Q93703)
- Dictyostelium discoideum (Social amoeba): tat (Q54K95)
- Homo sapiens (Human): TAT (P17735)
- Klebsiella pneumoniae: tyrB (O85746)
- Mus musculus (Mouse): Tat (Q8QZR1)
- Rattus norvegicus (Rat): Tat (P04694)
- Rhizobium meliloti (strain 1021) (Ensifer meliloti) (Sinorhizobium meliloti): tatA (Q02636)
- Serpula lacrymans var. lacrymans (strain S7.9) (Dry rot fungus): amt1 (F8P1W6)
- Tapinella panuoides (Oyster rollrim mushroom) (Paxillus panuoides): atrD (B7STY2)
- Trypanosoma cruzi: P33447

This is EC 2.6.1.5, tyrosine transaminase.
Other names: TyrAT; tyrosine aminotransferase
Class: Transferases (EC 2.-.-.-) > Transferring nitrogenous groups (EC 2.6.-.-) > Transaminases (EC 2.6.1.-)
Comments:
- L-phenylalanine can act instead of L-tyrosine.
- The mitochondrial enzyme may be identical with EC 2.6.1.1.
- The three isoenzymic forms are interconverted by EC 3.4.22.32 and EC 3.4.22.33.
- The enzyme can also catalyze the final step in the methionine-salvage pathway of Klebsiella pneumoniae.
